Organism: Homo sapiens
EC: 3.1.4.17
Location: Cytoplasmic; Cytoplasm
General function: Involved in catalytic activity
Specific function: Plays a role in signal transduction by regulating the intracellular concentration of cyclic nucleotides. Can hydrolyze both cAMP and cGMP, but has higher affinity for cAMP and is more efficient with cAMP as substrate.
Domains: PDEase_I (PF00233), GAF (PF01590)

Reactions
Nucleoside 3',5'-cyclic phosphate + Water = nucleoside 5'-phosphate (experimental data)
Guanosine 3',5'-cyclic phosphate + Water = Guanosine monophosphate (experimental data)
Cyclic AMP + Water = Adenosine monophosphate (experimental data; R00191)
Cyclic GMP + Water = Guanosine monophosphate (experimental data; R01234)

Pathways
3',5'-cyclic AMP degradation; 3',5'-cyclic GMP degradation; Adenine phosphoribosyltransferase deficiency (APRT) (SMP00535); Adenosine Deaminase Deficiency (SMP00144); Adenylosuccinate Lyase Deficiency (SMP00167); AICA-Ribosiduria (SMP00168); Azathioprine Action Pathway (SMP00427); Gout or Kelley-Seegmiller Syndrome (SMP00365); Lesch-Nyhan Syndrome (LNS) (SMP00364); Mercaptopurine Action Pathway (SMP00428); Mitochondrial DNA depletion syndrome (SMP00536); Molybdenum Cofactor Deficiency (SMP00203); Morphine addiction (map05032); Myoadenylate deaminase deficiency (SMP00537); Purine metabolism (map00230); Purine metabolism (map00230); Purine Nucleoside Phosphorylase Deficiency (SMP00210); Thioguanine Action Pathway (SMP00430); Xanthine Dehydrogenase Deficiency (Xanthinuria) (SMP00220); Xanthinuria type I (SMP00512); Xanthinuria type II (SMP00513)

Associated metabolites
Cyclic GMP; Cyclic AMP; Adenosine monophosphate; Guanosine monophosphate; Dipyridamole (PMID 17139284, 17016423, 10373451); Papaverine (PMID 19066855); Tofisopam (PMID 20967473); Water

Gene Ontology
Biological process: signal transduction; blood coagulation; cAMP catabolic process; cGMP catabolic process
Cellular component: cytosol
Function: hydrolase activity, acting on ester bonds; catalytic activity; hydrolase activity; phosphoric ester hydrolase activity; phosphoric diester hydrolase activity; cyclic-nucleotide phosphodiesterase activity; 3',5'-cyclic-nucleotide phosphodiesterase activity
Molecular function: metal ion binding; 3',5'-cyclic-GMP phosphodiesterase activity; cGMP binding; cAMP binding; cGMP-stimulated cyclic-nucleotide phosphodiesterase activity
Process: biological regulation; regulation of biological process; regulation of cellular process; signal transduction

References
PMID 14574404, PMID 15489334, PMID 18691976, PMID 19369195, PMID 10373451, PMID 10393245, PMID 10998054, PMID 16330539, PMID 17389385, PMID 18477562, PMID 10441464

Protein: cAMP and cAMP-inhibited cGMP 3',5'-cyclic phosphodiesterase 10A (gene PDE10A, UniProt Q9Y233, HMDBP00604, locus 6q26)